ciclo de Krebs in Piscirickettsia salmonis
Subsystem of Fuentealb2016 - Genome-scale metabolic reconstruction (iPF215) of Piscirickettsia salmonis LF-89 (BioModels MODEL1610250000), a genome-scale metabolic model of Piscirickettsia salmonis. It holds 2 reactions and 2 genes.

1. Oxalosuccinate:NADP+ oxidoreductase (decarboxylating), EC 1.1.1.42, 4.1.1.-
   H+ (cpd00067_c0_c) + Oxalosuccinate -> 2-Oxoglutarate + CO2 (cpd00011_c0_c)  (cytoplasm)
   Genes: 0000000.0.peg.1612

2. 2-Oxoglutarate:Thiamin diphosphate 2-oxidoreductase(decarboxylating, EC 1.2.4.2
   2-Oxoglutarate + H+ (cpd00067_c0_c) + TPP -> 3-Carboxy-1-hydroxypropyl-ThPP + CO2 (cpd00011_c0_c)  (cytoplasm)
   Genes: 0000000.0.peg.498